MNXR113388: dimethylamine:coenzyme M methyltransferase

Reaction: methylamine (MNXM255) + methyl-coenzyme M (MNXM671) = coenzyme M (MNXM399) + dimethylamine (MNXM796)
Mass and charge balanced.
Compounds:
- methylamine (MNXM255; chebi:59338), CH6N, charge 1, SMILES [H]C([H])([H])[N+]([H])([H])[H]
- methyl-coenzyme M (MNXM671; chebi:58286), C3H7O3S2, charge -1, SMILES CSCCS(=O)(=O)[O-]
- coenzyme M (MNXM399; chebi:58319), C2H5O3S2, charge -1, SMILES O=S(=O)([O-])CCS
- dimethylamine (MNXM796; chebi:58040), C2H8N, charge 1, SMILES C[NH2+]C
EC numbers: 2.1.1.247 ([methyl-Co(III) methylamine-specific corrinoid protein]:coenzyme M methyltransferase); 2.1.1.249 ([dimethylamine--corrinoid protein] Co-methyltransferase)

The same reaction in each source database:
- BiGG DMAMT: Methylamine + Methylcoenzyme m = Coenzyme m + Dimethylamine
- KEGG R09999 (dimethylamine:coenzyme M methyltransferase): Dimethylamine + Coenzyme M <=> 2-(Methylthio)ethanesulfonate + Methylamine
- ModelSEED rxn16845 (dimethylamine:5-hydroxybenzimidazolylcobamide Co-methyltransferase; R09999; dimethylamine:coenzyme M methyltransferase): (CH3)2NH + CoM = Methanamine + Methyl CoM
